GCDH (Homo sapiens): relations recorded in Recon X
These relations were computed from reaction records, so a cited paper may support only one of the underlying steps.

GCDH catalyses a step that follows the step catalysed by ACAA1 [PMID 10625688, 13163064, 13630913, 15105273, 15659606, 16040613]; ACAA2 [PMID 10625688, 13163064, 13630913, 15105273, 15659606, 16040613]; ACADL [PMID 1047780, 8973539, 9469587, 9819701, 10407780, 11135616 and 1 more]; ACADM [PMID 1047780, 8973539, 9469587, 9819701, 10407780, 11135616]; ACADSB [PMID 1047780, 8973539, 9469587, 9819701, 10407780, 11135616]; ACOX1 [PMID 1047780, 8973539, 10407780, 11135616, 11356167]; DBI [PMID 8001684, 11859412, 16908521, 20511713]; DLD [PMID 2188967, 9727038, 11752427, 15274622, 15946682, 18775954]; DLST [PMID 2188967, 9727038, 11752427, 15274622, 15946682, 18775954]; ENTPD1 [PMID 3081514]; ENTPD3 [PMID 3081514]; ENTPD8 [PMID 3081514]; ETFA [PMID 3170610, 7601336]; ETFB [PMID 3170610, 7601336]; HADHB [PMID 10625688, 13163064, 13630913, 15105273, 15659606, 16040613]; MYO5B [PMID 10625688, 13163064, 13630913, 15105273, 15659606, 16040613]; OGDH; PDHX; SDHA [PMID 6945861]; SDHB [PMID 6945861]; SDHC [PMID 6945861]; SDHD [PMID 6945861]; SGPL1 [PMID 13163064, 15105273, 15659606].
GCDH catalyses a step that precedes the step catalysed by ACAA1 [PMID 10625688, 13163064, 13630913, 15105273, 15659606, 16040613]; ACAA2 [PMID 10625688, 13163064, 13630913, 15105273, 15659606, 16040613]; AUH [PMID 7558027, 9073515]; ECHDC2 [PMID 7558027, 9073515]; ECHS1 [PMID 7558027, 9073515, 11705404]; ENTPD1 [PMID 3081514]; ENTPD3 [PMID 3081514]; ENTPD8 [PMID 3081514]; HADHB [PMID 7558027, 9073515, 10625688, 13163064, 13630913, 15105273 and 2 more]; MYO5B [PMID 10625688, 13163064, 13630913, 15105273, 15659606, 16040613]; SGPL1 [PMID 13163064, 15105273, 15659606]; VNN1 [PMID 10567687, 11491533, 13163064]; VNN2 [PMID 10567687, 11491533, 13163064]; VNN3P [PMID 10567687, 11491533, 13163064].
GCDH controls consumption of FAD; N-[(R)-pantothenoyl]-L-cysteinate [PMID 13163064]; glutaryl-CoA(5-) [PMID 11705404, 15274622, 18775954]; pantetheine [PMID 13163064].
GCDH controls production of N-[(R)-pantothenoyl]-L-cysteinate [PMID 13163064]; crotonoyl-CoA(4-) [PMID 11705404, 15274622, 18775954]; pantetheine [PMID 13163064].